Polycomb repressive complex 2 and its core component EZH2: potential targeted therapeutic strategies for head and neck squamous cell carcinoma
Polycomb repressive complex 2 and its core component EZH2: potential targeted therapeutic strategies for head and neck squamous cell carcinoma. Yuxi Cheng, et al. Clin Epigenetics. 2024;16:54. PMC11007890, F5

A EZH2 regulates the function of HNSCC. A Molecular structure of EZH2 (UniProt, 751 amino acids, isoform a). SANT: SANT SWI3, ADA2, N-CoR and TFIIIB” DNA-binding domain, CXC: Tesmin/TSOl-like CXC domain, SET: Su (var)3–9, Enhancer-of-zeste, Trithorax. B EZH2 serves as an upstream mediator of non-coding RNAs expression in HNSCC and is associated with the STAT3 pathway. Due to its transcriptional role, this pathway can target miRNAs to affect cancer cell proliferation, drug resistance, EMT process, and invasion, thereby determining cancer cell response to treatment

Candidate Homo sapiens genes, from OCR of the figure and alias matching: SET, HDAC2, HDAC1, MMP7, EZH2, CDH1, STAT3, GSK3B, APC
